Reaction: GTP = dGTP
Not balanced or not checked.
Compounds:
- GTP (MNXM1103553; chebi:37565), C10H12N5O14P3, charge -4, SMILES NC1=NC2=C(N=CN2[C@@H]2O[C@H](COP(=O)([O-])OP(=O)([O-])OP(=O)([O-])[O-])[C@@H](O)[C@H]2O)C(=O)N1
- dGTP (MNXM344; chebi:61429), C10H12N5O13P3, charge -4, SMILES NC1=NC2=C(N=CN2[C@H]2C[C@H](O)[C@@H](COP(=O)([O-])OP(=O)([O-])OP(=O)([O-])[O-])O2)C(=O)N1

The same reaction in each source database:
- ModelSEED: GTP = dGTP

Names: RXN0-746; reac_1168

Source identifiers: ModelSEED rxn30992
MetaNetX MNXR179559
